One subsystem of Larocque2014 - Metabolic reconstruction of Clostridium difficile pathogenic strain 630 (iMLTC806cdf) (BioModels MODEL1409240004), a genome-scale metabolic model of Clostridioides difficile 630: 11 reactions.

1. N-carbamoul-L-aspartate hydrolase, EC 3.5.1.87
   CO2 + ammonia + L-aspartate <-> H2O + N-carbamoyl-L-aspartate  (cytosol)

2. ATP phosphoribosyltransferase, EC 2.4.2.17
   ATP + 5-phospho-alpha-D-ribose 1-diphosphate -> diphosphate + phosphoribosyl-ATP  (cytosol)

3. phosphoribosyl-ATP diphosphatase, EC 3.6.1.31
   H2O + phosphoribosyl-ATP -> diphosphate + 1-(5-phospho-D-ribosyl)-AMP  (cytosol)

4. phosphoribosyl-AMP cyclohydrolase, EC 3.5.4.19
   H2O + 1-(5-phospho-D-ribosyl)-AMP -> 1-(5-phosphoribosyl)-5-[(5-phosphoribosylamino)methylideneamino]imidazole-4-carboxamide  (cytosol)

5. 1-(5-phosphoribosyl)-5-[(5-phosphoribosylamino)methylideneamino]imidazole-4-carboxamide isomerase, EC 5.3.1.16
   1-(5-phosphoribosyl)-5-[(5-phosphoribosylamino)methylideneamino]imidazole-4-carboxamide -> phosphoribulosylformimino-AICAR-P  (cytosol)

6. imidazole glycerol phosphate synthase
   L-glutamine + phosphoribulosylformimino-AICAR-P -> L-glutamate + D-erythro-imidazole-glycerol-phosphate + aminoimidazole carboxamide ribonucleotide  (cytosol)

7. imidazoleglycerol-phosphate dehydratase, EC 4.2.1.19
   D-erythro-imidazole-glycerol-phosphate -> H2O + imidazole acetol-phosphate  (cytosol)

8. histidinol-phosphate transaminase, EC 2.6.1.9
   L-glutamate + imidazole acetol-phosphate -> 2-oxoglutarate + L-histidinol-phosphate  (cytosol)

9. histidinol-phosphatase, EC 3.1.3.15
   H2O + L-histidinol-phosphate -> phosphate + histidinol  (cytosol)

10. histidinol:NAD+ oxidoreductase, EC 1.1.1.23
   NAD+ + histidinol -> NADH + H+ + histidinal  (cytosol)

11. histidinal:NAD+ oxidoreductase, EC 1.1.1.23
   H2O + NAD+ + histidinal -> NADH + H+ + L-histidine  (cytosol)

Subsystem: Histidine metabolism